delta-hexachlorocyclohexane
Canis lupus familiaris, Comparative Toxicogenomics Database, MeSH C086916

Delta-hexachlorocyclohexane results in decreased activity of protein:
- CDIPT (PMID 2579070)

Interactions in context:
- [delta-hexachlorocyclohexane results in decreased activity of CDIPT protein] which results in decreased abundance of Cytidine Monophosphate (PMID 2579070)
